Organism: Homo sapiens
Source: UniProt tissue, tissue

Members (4):
BCAS3, ST18, UXT, WWC1

Category: Mammary epithelial cells